3-Hydroxyethylbacteriochlorophyllide a
KEGG compound C18153
Also called: 3-Deacetyl-3-(1-hydroxyethyl)bacteriochlorophyllide a

[Properties]
Formula: C35H38MgN4O6
Exact mass: 634.2642
Mol weight: 635.00

[Reactions]
3-Vinylbacteriochlorophyllide a + H2O <=> 3-Hydroxyethylbacteriochlorophyllide a (R09054, EC 4.2.1.165)
3-Hydroxyethylbacteriochlorophyllide a + NAD+ <=> Bacteriochlorophyllide a + NADH + H+ (R09055, EC 1.1.1.396)
3-Hydroxyethylchlorophyllide a + 2 Reduced ferredoxin + ATP + H2O + 2 H+ <=> 3-Hydroxyethylbacteriochlorophyllide a + 2 Oxidized ferredoxin + ADP + Orthophosphate (R09060, EC 1.3.7.15)

[Pathways]
Porphyrin metabolism (map00860)
Biosynthesis of secondary metabolites (map01110)

[Cross-references]
PubChem: 96024370
